Kinetic measurements of one enzymatic reaction
Homo sapiens: prostaglandin-I synthase (EC 5.3.99.4), PTGIS (Q16647). Source: Characterization of heme environment and mechanism of peroxide bond cleavage in human prostacyclin synthase (PMID 16406803).
  - forward direction; tissue aorta; cofactor Heme
  values for mutant 2C5/delta(1-17)PGIS, C-terminally His-tagged, pH 7.4, 23.0 °C: Km(Prostaglandin H1) 6.2e-06 M

Reaction: Prostaglandin H1 <-> Malondialdehyde + 12-Hydroxy-8,10-heptadecadienoic acid (SABIO-RK)